Relations of Homo sapiens TTC17 in Comparative Toxicogenomics Database, through Pathway Commons
Gene-to-gene relations here were derived automatically, often by joining two papers through a shared chemical. They need not mean that one gene acts on the other.

TTC17 has its expression controlled by INS [PMID 28628672]; NOG [PMID 27188386].
TTC17 is affected by 3-isobutyl-1-methyl-7H-xanthine [PMID 28628672]; 4,4'-sulfonyldiphenol [PMID 28628672]; CGP 52608 [PMID 28238834]; Copper [PMID 20971185]; Selenium [PMID 19244175]; Vitamin E [PMID 19244175]; aristolochic acid A [PMID 33212167]; benzo[a]pyrene [PMID 20106945, 21632981, 26238291, 27901495]; bisphenol A [PMID 28628672, 31601247]; copper(II) sulfate [PMID 19549813]; cyclosporin A [PMID 25562108, 27989131]; dexamethasone [PMID 28628672]; dorsomorphin [PMID 27188386]; doxorubicin [PMID 29803840]; ethyl methanesulfonate [PMID 23649840]; formaldehyde [PMID 23649840]; indometacin [PMID 28628672]; methyl methanesulfonate [PMID 23649840]; methylarsonous acid [PMID 23487506]; methylparaben [PMID 31745603]; paracetamol [PMID 21420995, 22230336, 33387578]; quercetin [PMID 21632981]; silicon dioxide [PMID 25351596]; sodium arsenite [PMID 28595984, 34032870]; sunitinib [PMID 31533062].
TTC17 is affected by temozolomide [PMID 31758290]; trichostatin A [PMID 24935251]; tunicamycin [PMID 29453283]; valproic acid [PMID 23179753, 24383497, 24935251, 26272509, 27188386, 28001369 and 1 more].
TTC17 is in a complex with RORA.